# Deleted entry
EC 1.14.99.18
Class: Oxidoreductases > Acting on paired donors, with incorporation or reduction of molecular oxygen > Miscellaneous

## Comment
  Deleted entry: CMP-N-acetylneuraminate monooxygenase

## History
  EC 1.14.99.18 created 1976, modified 1999, deleted 2003
